Relations of Homo sapiens SERBP1 in Comparative Toxicogenomics Database, through Pathway Commons
Gene-to-gene relations here were derived automatically, often by joining two papers through a shared chemical. They need not mean that one gene acts on the other.

SERBP1 has its expression controlled by FGF2 [PMID 37664457]; NAT10 [PMID 35877022].
SERBP1 has its state changed by ALDH2 [PMID 20043646, 25263579]; APP [PMID 17964426, 20043646]; AQP7 [PMID 11972053, 32406909]; AQP9 [PMID 11972053, 19341753, 32406909]; AS3MT [PMID 28537708, 32406909]; BGN [PMID 20043646, 35234341]; CP [PMID 12572680, 20043646]; CTSL [PMID 23968587, 32406909]; GSTO1 [PMID 16930657, 32406909]; OGA; OTUB1 [PMID 20043646, 35234341]; PNP [PMID 12928150, 19248796, 32406909]; SLC7A11 [PMID 20043646, 35234341]; SLCO1B1 [PMID 16479312, 32406909].
SERBP1 is affected by (-)-epigallocatechin 3-gallate [PMID 31195006]; 1-chloro-2,4-dinitrobenzene [PMID 17374397]; 4,4'-sulfonyldiphenol [PMID 34186270]; 4-(ethoxymethylene)-2-phenyloxazol-5-one [PMID 17374397]; 4-hydroxynon-2-enal; Arsenic Trioxide [PMID 20458559]; Bisphenol B [PMID 34186270]; CGP 52608 [PMID 28238834]; Cuprizon [PMID 34122009]; FR900359 [PMID 37730182]; N(alpha)-methyl-L-tryptophan [PMID 31054353]; Resveratrol [PMID 23557933]; Selenium [PMID 19244175]; Vitamin E [PMID 19244175]; all-trans-retinoic acid [PMID 15498508]; aristolochic acid A [PMID 33212167]; arsenite(3-) [PMID 32406909]; atrazine [PMID 22378314]; benzatropine [PMID 34122009]; benzo[a]pyrene [PMID 27901495]; benzo[a]pyrene diol epoxide I [PMID 26238291]; bisphenol A [PMID 20678512, 32145629, 33221593, 33296240, 37567409, 37664457]; bisphenol F [PMID 34186270]; cadmium dichloride [PMID 24527689]; caffeine [PMID 31195006, 35688186].
SERBP1 is affected by cisplatin [PMID 27594783]; cobalt dichloride [PMID 17553155, 19320972]; copper(II) sulfate [PMID 19549813]; coumarin [PMID 35688186]; cyclosporin A [PMID 20106945, 25562108]; enzyme inhibitor [PMID 23301498]; ethyl methanesulfonate [PMID 23649840]; gold molecular entity [PMID 34973136]; ivermectin [PMID 32959892]; lead(0) [PMID 28903495]; menadione [PMID 20044591]; methyl methanesulfonate [PMID 23649840]; methylmercury chloride [PMID 28001369]; methylparaben [PMID 31745603]; nickel sulfate [PMID 17374397]; ozone [PMID 35430440]; paracetamol [PMID 21420995, 22230336]; pinosylvin [PMID 23333577]; potassium dichromate [PMID 23718831]; ribonucleotide; sodium arsenite [PMID 30528433]; tamibarotene [PMID 15498508]; testosterone enanthate [PMID 17440010]; uranium atom [PMID 15672453]; valproic acid [PMID 23179753].
SERBP1 is in a complex with G3BP1; RORA.